Text mining of the figure suggests these Homo sapiens genes: SIRT4, HDAC10, HDAC7, HDAC11, SIRT2, SIRT3, HDAC3, VDR, SIRT5, HDAC8, ZEB1, SIRT1, HDAC5, HDAC2, SIRT6, SIRT7, HDAC1, HDAC4, HDAC6, SNAI1, HDAC9

Caption: Here we summarize the findings discussed in this review. In short, colorectal cancer can be treated by targeting transcription factors that down-regulate the vitamin d receptor, which is essential in order for vitamin d to mediate its effects in promoting an epithelial phenotype. Furthermore, we show that their our potential preventative measures to protect individuals from colon cancer, such as increasing serum levels of 25(OH)D3 by either sun exposure, diet or supplements.
Paper: Using components of the Vitamin D pathway to prevent/treat colon cancer. Renee E. Stubbins, et al. Nutr Rev. ;70(12):721-729. PMC3514827, F3
Pathway figure: Using components of the Vitamin D pathway to prevent/treat colon cancer
